deoxyguanosine kinase (EC 2.7.1.113): catalytic mechanism

Deoxyribonucleoside kinases such as deoxyguanoside kinase (dGK) phosphorylate deoxyribonucleosides. The human form is highly specific for purine substrates. Deoxynucleoside kinases are key targets in chemotherapy of cancer as they are recquired to activate nucleoside analogues by phosphorylation. dGK is involved in the regulation of dGTP and dATP pools, and may have a role in apoptosis.
Reference protein: Deoxyguanosine kinase, mitochondrial, DGUOK (Q16854) of Homo sapiens (Human)
Reaction: 2'-deoxyguanosine (CHEBI:17172) + ATP(4-) (CHEBI:30616) => ADP(3-) (CHEBI:456216) + 2'-deoxyguanosine 5'-monophosphate(2-) (CHEBI:57673) + hydron (CHEBI:15378)

Catalytic residues:
- Glu70 (Glu70 in PDB 2ocp chain A, CATH 3.40.50.300): activator, proton acceptor, proton donor
- Arg142 (Arg142 in PDB 2ocp chain A, CATH 3.40.50.300): electrostatic stabiliser, hydrogen bond donor

Mechanism proposal 1 (rating 3 of 3): Activation of the 5'-OH of the deoxyribose by deprotonation with Glu 70 allows a nucleophilic attack of the gamma-phosphate of the phosphate donor. Arg 142 as well as the magnesium cation stabilise the trigonal bypyrimidal transition state formed in the reaction. The magnesium ion will coordinate to the ATP phosphate groups however exact Mg2+ ligand positions have not been identified across deoxynucleoside kinases.
Step 1. Glu70 acts as an initiating base to increase nucleophilicity of the 5' OH on the substrate. The 5' OH then attacks the gamma phosphate on ATP.
Step 2. Glu70 is deprotonated, ready for another round of catalysis.
Chemical components: inferred reaction step, overall product formed, bimolecular nucleophilic substitution, native state of enzyme regenerated, overall reactant used, proton transfer
References: Deoxyribonucleoside kinases: two enzyme families catalyze the same reaction (PMID:15896737); Mitochondrial deoxyguanosine kinase mutations and mitochondrial DNA depletion syndrome (PMID:14623087); Structure and function of cellular deoxyribonucleoside kinases (PMID:12363036); Functional studies of active-site mutants from Drosophila melanogaster deoxyribonucleoside kinase. Investigations of the putative catalytic glutamate-arginine pair and of residues responsible for substrate specificity. (PMID:17302737)
